APMAP (Homo sapiens): relations recorded in Comparative Toxicogenomics Database
Pathway Commons computed the links between genes from records about chemicals. Many just mean that two genes share a chemical or a treatment in the cited papers.

APMAP has its expression controlled by FGF2 [PMID 37664457]; INS [PMID 28628672].
APMAP is affected by 17beta-hydroxy-17-methylestra-4,9,11-trien-3-one [PMID 17152098]; 2,2',4,4'-Tetrabromodiphenyl ether [PMID 31675489]; 2,3,7,8-tetrachlorodibenzodioxine [PMID 20106945, 21215274]; 2,4,6-tribromophenol [PMID 31675489]; 2,4-dibromophenyl 2,4,6-tribromophenyl ether [PMID 31675489]; 3,3',5,5'-tetrabromobisphenol A [PMID 31675489]; 3-isobutyl-1-methyl-7H-xanthine [PMID 28628672]; 4,4'-sulfonyldiphenol [PMID 34186270]; Bisphenol B [PMID 34186270]; N(alpha)-methyl-L-tryptophan [PMID 31054353]; O-methyleugenol [PMID 32234424]; aflatoxin B1 [PMID 27153756]; benzo[a]pyrene [PMID 27901495]; benzo[e]pyrene [PMID 30157460]; bisphenol A [PMID 21786754, 25181051, 30903817, 31675489, 32145629, 33376534 and 2 more]; bisphenol F [PMID 28628672, 34186270]; cadmium atom [PMID 35301059, 37325564]; cyclosporin A [PMID 25562108]; dexamethasone [PMID 28628672]; disodium selenite [PMID 18175754]; doxorubicin [PMID 29803840]; indometacin [PMID 28628672]; ivermectin [PMID 32959892]; methapyrilene [PMID 30157460]; nickel sulfate [PMID 22714537].
APMAP is affected by paracetamol [PMID 22230336, 29067470]; sodium arsenite [PMID 22714537]; temozolomide [PMID 31758290]; valproic acid [PMID 23179753, 25979313].